Curated chemical-gene interactions, Comparative Toxicogenomics Database
Organism: Crotalus atrox

Effects on cell and tissue processes:
- the compound results in decreased phospholipase A2 activity (PMID 27571102)

Compound: varespladib (MeSH C117948)
